# BPLF1+UBA52
Organism: Homo sapiens
Identifier: complex of P03186_P62987

Regulation collected from pathway and interaction resources:
- ADRM1+PSMA1+PSMA2+PSMA3+PSMA4+PSMA5+PSMA6+PSMA7+PSMB1+PSMB2+PSMB3+PSMB4+PSMB5+PSMB6+PSMB7+PSMC1+PSMC2+PSMC3+PSMC4+PSMC5+PSMC6+PSMD1+PSMD11+PSMD12+PSMD13+PSMD14+PSMD2+PSMD3+PSMD4+PSMD6+PSMD7+PSMD8+SEM1 complex inhibits BPLF1+UBA52 [SIGNOR; PMID 15571818]